MNXR179947: Bc31

Reaction: diphosphate (MNXM11) + C00131_biomass (MNXM496854) = dATP (MNXM286)
Not balanced or not checked.
Compounds:
- diphosphate (MNXM11; chebi:33019), HO7P2, charge -3, SMILES [H]OP(=O)([O-])OP(=O)([O-])[O-]
- C00131_biomass (MNXM496854; seedM:cpd29900)
- dATP (MNXM286; chebi:61404), C10H12N5O12P3, charge -4, SMILES NC1=NC=NC2=C1N=CN2[C@H]1C[C@H](O)[C@@H](COP(=O)([O-])OP(=O)([O-])OP(=O)([O-])[O-])O1

The same reaction in each source database:
- ModelSEED rxn31632 (Bc31): dATP = PPi + C00131_biomass
